MNXR176413: RXN-12423.c

Reaction: neoagarobiose + neoagarotetraose = Agaroses + H2O
Not balanced or not checked.
Compounds:
- neoagarobiose (MNXM12441; metacycM:CPD-13433), C12H20O10, charge 0, SMILES OC[C@H]1O[C@@H](O)[C@H](O)[C@@H](O[C@@H]2O[C@H]3CO[C@@H]([C@@H]2O)[C@@H]3O)[C@H]1O
- neoagarotetraose (MNXM739039; metacycM:CPD-13434), C24H38O19, charge 0, SMILES OC[C@H]1O[C@@H](O)[C@H](O)[C@@H](O[C@@H]2O[C@H]3CO[C@@H]([C@@H]2O)[C@@H]3O[C@@H]2O[C@H](CO)[C@H](O)[C@H](O[C@@H]3O[C@H]4CO[C@@H]([C@@H]3O)[C@@H]4O)[C@H]2O)[C@H]1O
- Agaroses (MNXM491121; seedM:cpd22315), C24H36O19*2, charge 0, SMILES [*]O[C@@H]1O[C@H]2CO[C@@H]([C@@H]1O)[C@@H]2O[C@@H]1O[C@H](CO)[C@H](O)[C@H](O[C@@H]2O[C@H]3CO[C@@H]([C@@H]2O)[C@@H]3O[C@@H]2O[C@H](CO)[C@H](O)[C@H](O[*])[C@H]2O)[C@H]1O
- H2O (WATER; mnx:WATER), H2O, charge 0, SMILES [H]O[H]
EC numbers: 3.2.1.81 (beta-agarase)

The same reaction in each source database:
- ModelSEED rxn22889 (RXN-12423.c): H2O + Agaroses = 3,6-anhydro-alpha-L-galactopyranosyl-(1->3)-D-galactose + neoagarotetraose
- ModelSEED rxn22890 (RXN-12423.p): H2O + Agaroses = 3,6-anhydro-alpha-L-galactopyranosyl-(1->3)-D-galactose + neoagarotetraose
